Organism: Homo sapiens

Regulation collected from pathway and interaction resources:
1. AR (Androgen receptor) regulates transcription of [this gene product] [HTRIdb; PMID 20610535]
2. FOXP3 (Forkhead box protein P3) regulates transcription of [this gene product] [HTRIdb; PMID 20554955]

Intercellular roles and location: intracellular, receptor, transmembrane

Target: SLC25A25
Identifier: Q6KCM7
Protein name: Mitochondrial adenyl nucleotide antiporter SLC25A25